nimodipine
Type: synthetic organic, approved drug

Targets:
- Cav1.1 [CACNA1S] (gating inhibitor, antagonist; pIC50 6.0; human)
- Cav1.2 [Cacna1c] (gating inhibitor, antagonist; pIC50 6.8; rat; PMID 11487617)
- Cav1.3 [Cacna1d] (gating inhibitor, antagonist; pIC50 5.7-6.6; rat; PMID 11487617, 11514547)
- Cav1.4 [CACNA1F] (gating inhibitor, antagonist; pIC50 6.0; human)
- CFTR [CFTR] (activator, potentiation, non-selective; human)
- Mineralocorticoid receptor [NR3C2] (antagonist, non-selective; pIC50 6.8; human; inhibition of aldosterone-induced luciferase activity in a reporter system driven by the mineralocorticoid receptor ligand binding domain; PMID 18250364)
- P2X4 [P2RX4] (allosteric modulator, positive; human; PMID 35335209)